MNXR183647: reaction in the MetaNetX namespace

Reaction: 5-phospho-alpha-D-ribose 1-diphosphate (MNXM1104453) + 2 H(+) (MNXM1) + H2O (WATER) = diphosphate (MNXM11) + alpha-D-ribofuranose 5-phosphate (MNXM1363910)
Mass and charge balanced.
Compounds:
- 5-phospho-alpha-D-ribose 1-diphosphate (MNXM1104453; chebi:58017), C5H8O14P3, charge -5, SMILES O=P([O-])([O-])OC[C@H]1O[C@H](OP(=O)([O-])OP(=O)([O-])[O-])[C@H](O)[C@@H]1O
- H(+) (MNXM1; mnx:PROTON), H, charge 1, SMILES [H+]
- H2O (WATER; mnx:WATER), H2O, charge 0, SMILES [H]O[H]
- diphosphate (MNXM11; chebi:33019), HO7P2, charge -3, SMILES [H]OP(=O)([O-])OP(=O)([O-])[O-]
- alpha-D-ribofuranose 5-phosphate (MNXM1363910; chebi:18189), C5H11O8P, charge 0, SMILES O=P(O)(O)OC[C@H]1O[C@H](O)[C@H](O)[C@@H]1O

The same reaction in each source database:
- ModelSEED rxn40755: H2O + PRPP = PPi + H+ + ribose-5-phosphate
